Level of organisation: Cellular
Cell type: hepatic stellate cell
Organ: liver
Upstream events: Apoptosis
Downstream events: Liver Injury

Name: Activation, Stellate cell
Key event 1606, AOP-Wiki

Part of:
- Inhibition of N-linked glycosylation leads to liver injury (AOP 285, as key event)

How it works:
Activation of stellate cells results in collagen accumulation and change in extracellular matrix composition in the liver causing fibrosis. (Landesmann, 2016)(Koo et al 2016)

References:
Landesmann, B. (2016). Adverse Outcome Pathway on Protein Alkylation Leading to Liver Fibrosis, (2).
https://doi.org/10.1016/j.molcel.2005.08.010
Koo, J. H., Lee, H. J., Kim, W., & Kim, S. G. (2016). Endoplasmic Reticulum Stress in Hepatic Stellate Cells Promotes Liver Fibrosis via PERK-Mediated Degradation of HNRNPA1 and Up-regulation of SMAD2. Gastroenterology, 150(1), 181–193.e8. https://doi.org/10.1053/j.gastro.2015.09.039